BAZ2B-AS1 (Homo sapiens): relations recorded in Comparative Toxicogenomics Database

BAZ2B-AS1 is affected by 17beta-estradiol [PMID 31614463].